Reaction catalysed:
- 7-phospho-2-dehydro-3-deoxy-D-arabino-heptonate = 3-dehydroquinate + phosphate
Rhea reactions: 7-phospho-2-dehydro-3-deoxy-D-arabino-heptonate = 3-dehydroquinate + phosphate (RHEA:21968)
Cofactors recorded on its proteins: Zn(2+) (584), NAD(+) (528), Co(2+) (523), a divalent metal cation (5), Mg(2+) (1)
Pathways recorded on its proteins:
- Metabolic intermediate biosynthesis; chorismate biosynthesis; chorismate from D-erythrose 4-phosphate and phosphoenolpyruvate (835)

Swiss-Prot proteins (589 in 587 organisms):
- Acaryochloris marina (strain MBIC 11017): aroB (B0CBS9)
- Acetivibrio thermocellus (strain ATCC 27405 / DSM 1237 / JCM 9322 / NBRC 103400 / NCIMB 10682 / NRRL B-4536 / VPI 7372) (Clostridium thermocellum): aroB (A3DDJ2)
- Acidithiobacillus ferrooxidans (strain ATCC 23270 / DSM 14882 / CIP 104768 / NCIMB 8455) (Ferrobacillus ferrooxidans (strain ATCC 23270)): aroB (B7J629)
- Acidithiobacillus ferrooxidans (strain ATCC 53993 / BNL-5-31) (Leptospirillum ferrooxidans (ATCC 53993)): aroB (B5EP40)
- Acidobacterium capsulatum (strain ATCC 51196 / DSM 11244 / BCRC 80197 / JCM 7670 / NBRC 15755 / NCIMB 13165 / 161): aroB (C1F548)
- Acinetobacter baumannii (strain AB0057): aroB (B7IAV6)
- Acinetobacter baumannii (strain AB307-0294): aroB (B7GVP5)
- Acinetobacter baumannii (strain ACICU): aroB (B2I0J2)
- Acinetobacter baumannii (strain ATCC 17978 / DSM 105126 / CIP 53.77 / LMG 1025 / NCDC KC755 / 5377): aroB (A3M9I8)
- Acinetobacter baumannii (strain AYE): aroB (B0V8M9)
- Acinetobacter baumannii (strain SDF): aroB (B0VQ34)
- Acinetobacter baylyi (strain ATCC 33305 / BD413 / ADP1): aroB (Q6F7E5)
- Actinidia chinensis var. chinensis (Chinese soft-hair kiwi): DHQS (U3KRF2)
- Actinobacillus pleuropneumoniae serotype 5b (strain L20): aroB (A3MYR5)
- Actinobacillus pleuropneumoniae serotype 7 (strain AP76): aroB (B3H035)
- Actinobacillus succinogenes (strain ATCC 55618 / DSM 22257 / CCUG 43843 / 130Z): aroB (A6VKZ5)
- Aeromonas hydrophila subsp. hydrophila (strain ATCC 7966 / DSM 30187 / BCRC 13018 / CCUG 14551 / JCM 1027 / KCTC 2358 / NCIMB 9240 / NCTC 8049): aroB (A0KN28)
- Aeromonas salmonicida (strain A449): aroB (A4SK25)
- Aeropyrum pernix (strain ATCC 700893 / DSM 11879 / JCM 9820 / NBRC 100138 / K1): aroB (Q9YEJ9)
- Agrobacterium fabrum (strain C58 / ATCC 33970) (Agrobacterium tumefaciens (strain C58)): aroB (Q8U9V0)
- Ajellomyces capsulatus (strain G186AR / H82 / ATCC MYA-2454 / RMSCC 2432) (Darling's disease fungus) (Histoplasma capsulatum): HCBG_03893 (C0NL63)
- Ajellomyces capsulatus (strain H143) (Darling's disease fungus) (Histoplasma capsulatum): HCDG_03716 (C6HCG7)
- Ajellomyces dermatitidis (strain ER-3 / ATCC MYA-2586) (Blastomyces dermatitidis): BDCG_01028 (C5G8R4)
- Aliivibrio fischeri (strain ATCC 700601 / ES114) (Vibrio fischeri): aroB (Q5E2G0)
- Aliivibrio fischeri (strain MJ11) (Vibrio fischeri): aroB (B5FBN1)
- Aliivibrio salmonicida (strain LFI1238) (Vibrio salmonicida (strain LFI1238)): aroB (B6EM44)
- Alkaliphilus metalliredigens (strain QYMF): aroB (A6TL07)
- Alkaliphilus oremlandii (strain OhILAs) (Clostridium oremlandii (strain OhILAs)): aroB (A8MH15)
- Arabidopsis thaliana (Mouse-ear cress): DHQS (Q8VYV7)
- Aromatoleum aromaticum (strain DSM 19018 / LMG 30748 / EbN1) (Azoarcus sp. (strain EbN1)): aroB (Q5P5P3)
- Arthrobacter sp. (strain FB24): aroB (A0JX82)
- Arthroderma otae (strain ATCC MYA-4605 / CBS 113480) (Microsporum canis): MCYG_04845 (C5FQ73)
- Aspergillus clavatus (strain ATCC 1007 / CBS 513.65 / DSM 816 / NCTC 3887 / NRRL 1 / QM 1276 / 107): aroM (A1CP85)
- Aspergillus fischeri (strain ATCC 1020 / DSM 3700 / CBS 544.65 / FGSC A1164 / JCM 1740 / NRRL 181 / WB 181) (Neosartorya fischeri): aroM (A1D244)
- Aspergillus flavus (strain ATCC 200026 / FGSC A1120 / IAM 13836 / NRRL 3357 / JCM 12722 / SRRC 167): aroM (B8N4Q9)
- Aspergillus fumigatus (strain ATCC MYA-4609 / CBS 101355 / FGSC A1100 / Af293) (Neosartorya fumigata): aroM (Q4WS76)
- Aspergillus fumigatus (strain CBS 144.89 / FGSC A1163 / CEA10) (Neosartorya fumigata): aroM (B0XRM8)
- Aspergillus nidulans (strain FGSC A4 / ATCC 38163 / CBS 112.46 / NRRL 194 / M139) (Emericella nidulans): aromA (P07547)
- Aspergillus oryzae (strain ATCC 42149 / RIB 40) (Yellow koji mold): aroM (Q2UCP6)
- Aspergillus terreus (strain NIH 2624 / FGSC A1156): aroM (Q0D0F3)
- Azoarcus olearius: aroB (A1KBQ4)
- Azotobacter vinelandii (strain DJ / ATCC BAA-1303): aroB (C1DHQ5)
- Bacillus anthracis: aroB (Q81SV6)
- Bacillus anthracis (strain A0248): aroB (C3P5A4)
- Bacillus anthracis (strain CDC 684 / NRRL 3495): aroB (C3L8S2)
- Bacillus cereus (strain 03BB102): aroB (C1EN14)
- Bacillus cereus (strain AH187): aroB (B7HL27)
- Bacillus cereus (strain AH820): aroB (B7JH02)
- Bacillus cereus (strain ATCC 10987 / NRS 248): aroB (Q73AX8)
- Bacillus cereus (strain ATCC 14579 / DSM 31 / CCUG 7414 / JCM 2152 / NBRC 15305 / NCIMB 9373 / NCTC 2599 / NRRL B-3711): aroB (Q81FQ2)
- Bacillus cereus (strain B4264): aroB (B7HHS1)
- Bacillus cereus (strain G9842): aroB (B7IP95)
- Bacillus cereus (strain Q1): aroB (B9IVN9)
- Bacillus cereus (strain ZK / E33L): aroB (Q63DL5)
- Bacillus cytotoxicus (strain DSM 22905 / CIP 110041 / 391-98 / NVH 391-98): aroB (A7GN54)
- Bacillus licheniformis (strain ATCC 14580 / DSM 13 / JCM 2505 / CCUG 7422 / NBRC 12200 / NCIMB 9375 / NCTC 10341 / NRRL NRS-1264 / Gibson 46): aroB (Q65I29)
- Bacillus mycoides (strain KBAB4) (Bacillus weihenstephanensis): aroB (A9VMC6)
- Bacillus pumilus (strain SAFR-032): aroB (A8FEK4)
- Bacillus subtilis (strain 168): aroB (P31102)
- Bacillus thuringiensis (strain Al Hakam): aroB (A0RBX1)
- Bacillus thuringiensis subsp. konkukian (strain 97-27): aroB (Q6HL38)
- Bacillus velezensis (strain DSM 23117 / BGSC 10A6 / LMG 26770 / FZB42) (Bacillus amyloliquefaciens subsp. plantarum): aroB (A7Z622)
- Bartonella bacilliformis (strain ATCC 35685 / KC583 / Herrer 020/F12,63): aroB (A1UQX3)
- Bartonella henselae (strain ATCC 49882 / DSM 28221 / CCUG 30454 / Houston 1) (Rochalimaea henselae): aroB (Q6G1N8)
- Bartonella quintana (strain Toulouse) (Rochalimaea quintana): aroB (Q6G1H4)
- Bartonella tribocorum (strain DSM 28219 / CCUG 45778 / CIP 105476 / IBS 506): aroB (A9IZS4)
- Baumannia cicadellinicola subsp. Homalodisca coagulata: aroB (Q1LU62)
- Bifidobacterium longum (strain NCC 2705): aroB (Q8G5X4)
- Blastomyces gilchristii (strain SLH14081) (Blastomyces dermatitidis): BDBG_02999 (C5JKE6)
- Blochmanniella floridana: aroB (Q7VRN3)
- Blochmanniella pennsylvanica (strain BPEN): aroB (Q492A5)
- Bordetella bronchiseptica (strain ATCC BAA-588 / NCTC 13252 / RB50) (Alcaligenes bronchisepticus): aroB (Q7WR84)
- Bordetella parapertussis (strain 12822 / ATCC BAA-587 / NCTC 13253): aroB (Q7W2B6)
- Bordetella pertussis (strain Tohama I / ATCC BAA-589 / NCTC 13251): aroB (Q7VT93)
- Bradyrhizobium diazoefficiens (strain JCM 10833 / BCRC 13528 / IAM 13628 / NBRC 14792 / USDA 110): aroB (Q89XW8)
- Bradyrhizobium sp. (strain BTAi1 / ATCC BAA-1182): aroB (A5ETC5)
- Brucella abortus (strain 2308): aroB (Q2YR43)
- Brucella abortus biovar 1 (strain 9-941): aroB (Q57AM9)
- Brucella anthropi (strain ATCC 49188 / DSM 6882 / CCUG 24695 / JCM 21032 / LMG 3331 / NBRC 15819 / NCTC 12168 / Alc 37) (Ochrobactrum anthropi): aroB (A6WXC7)
- Brucella canis (strain ATCC 23365 / NCTC 10854 / RM-666): aroB (A9M9B3)
- Brucella melitensis biotype 1 (strain ATCC 23456 / CCUG 17765 / NCTC 10094 / 16M): aroB (P63615)
- Brucella melitensis biotype 2 (strain ATCC 23457): aroB (C0RFR9)
- Brucella ovis (strain ATCC 25840 / 63/290 / NCTC 10512): aroB (A5VSZ3)
- Brucella suis (strain ATCC 23445 / NCTC 10510): aroB (B0CJD0)
- Brucella suis biovar 1 (strain 1330): aroB (P63616)
- Buchnera aphidicola subsp. Acyrthosiphon pisum (strain APS) (Acyrthosiphon pisum symbiotic bacterium): aroB (P57604)
- Buchnera aphidicola subsp. Baizongia pistaciae (strain Bp): aroB (P59487)
- Buchnera aphidicola subsp. Cinara cedri (strain Cc): aroB (Q056Z3)
- Buchnera aphidicola subsp. Schizaphis graminum (strain Sg): aroB (Q8K939)
- Burkholderia ambifaria (strain ATCC BAA-244 / DSM 16087 / CCUG 44356 / LMG 19182 / AMMD) (Burkholderia cepacia (strain AMMD)): aroB (Q0BJ01)
- Burkholderia ambifaria (strain MC40-6): aroB (B1YRS4)
- Burkholderia cenocepacia (strain ATCC BAA-245 / DSM 16553 / LMG 16656 / NCTC 13227 / J2315 / CF5610) (Burkholderia cepacia (strain J2315)): aroB (B4E603)
- Burkholderia cenocepacia (strain HI2424): aroB (A0K3S0)
- Burkholderia lata (strain ATCC 17760 / DSM 23089 / LMG 22485 / NCIMB 9086 / R18194 / 383): aroB (Q39KC4)
- Burkholderia mallei (strain ATCC 23344): aroB (Q62GB0)
- Burkholderia mallei (strain NCTC 10229): aroB (A2S718)
- Burkholderia mallei (strain NCTC 10247): aroB (A3MPY1)
- Burkholderia mallei (strain SAVP1): aroB (A1V8D7)
- Burkholderia multivorans (strain ATCC 17616 / 249): aroB (A9ADP0)
- Burkholderia orbicola (strain AU 1054): aroB (Q1BRZ3)
- Burkholderia orbicola (strain MC0-3): aroB (B1JU67)
- Burkholderia pseudomallei (strain 1106a): aroB (A3P066)
- Burkholderia pseudomallei (strain 1710b): aroB (Q3JMW1)
- Burkholderia pseudomallei (strain 668): aroB (A3NED2)
- Burkholderia pseudomallei (strain K96243): aroB (Q63Q57)
- Burkholderia vietnamiensis (strain G4 / LMG 22486) (Burkholderia cepacia (strain R1808)): aroB (A4JAT5)
- Caldanaerobacter subterraneus subsp. tengcongensis (strain DSM 15242 / JCM 11007 / NBRC 100824 / MB4) (Thermoanaerobacter tengcongensis): aroB (Q8RB14)
- Campylobacter concisus (strain 13826): aroB (A7ZD95)
- Campylobacter curvus (strain 525.92): aroB (A7GYE1)
- Campylobacter fetus subsp. fetus (strain 82-40): aroB (A0RP96)
- Campylobacter hominis (strain ATCC BAA-381 / DSM 21671 / CCUG 45161 / LMG 19568 / NCTC 13146 / CH001A): aroB (A7I291)
- Campylobacter jejuni (strain RM1221): aroB (Q5HUF4)
- Campylobacter jejuni subsp. doylei (strain ATCC BAA-1458 / RM4099 / 269.97): aroB (A7H333)
- Campylobacter jejuni subsp. jejuni serotype O:2 (strain ATCC 700819 / NCTC 11168): aroB (Q9PNT2)
- Campylobacter jejuni subsp. jejuni serotype O:23/36 (strain 81-176): aroB (A1VZZ6)
- Campylobacter jejuni subsp. jejuni serotype O:6 (strain 81116 / NCTC 11828): aroB (A8FM57)
- Campylobacter lari (strain RM2100 / D67 / ATCC BAA-1060): aroB (B9KG40)
- Candida albicans (strain SC5314 / ATCC MYA-2876) (Yeast): ARO1 (Q5AME2)
- Candida dubliniensis (strain CD36 / ATCC MYA-646 / CBS 7987 / NCPF 3949 / NRRL Y-17841) (Yeast): ARO1 (B9WFG1)
- Candida glabrata (strain ATCC 2001 / BCRC 20586 / JCM 3761 / NBRC 0622 / NRRL Y-65 / CBS 138) (Yeast) (Nakaseomyces glabratus): ARO1 (Q6FIV4)
- Candida tropicalis (strain ATCC MYA-3404 / T1) (Yeast): ARO1 (C5M1X2)
- Caulobacter sp. (strain K31): aroB (B0T8F3)
- Caulobacter vibrioides (strain ATCC 19089 / CIP 103742 / CB 15) (Caulobacter crescentus): aroB (Q9A434)
- Caulobacter vibrioides (strain NA1000 / CB15N) (Caulobacter crescentus): aroB (B8H332)
- Cereibacter sphaeroides (strain ATCC 17023 / DSM 158 / JCM 6121 / CCUG 31486 / LMG 2827 / NBRC 12203 / NCIMB 8253 / ATH 2.4.1.) (Rhodobacter sphaeroides): aroB (Q3J2J0)
- Cereibacter sphaeroides (strain ATCC 17025 / ATH 2.4.3) (Rhodobacter sphaeroides): aroB (A4WSQ8)
- Cereibacter sphaeroides (strain ATCC 17029 / ATH 2.4.9) (Rhodobacter sphaeroides): aroB (A3PJS2)
- Cereibacter sphaeroides (strain KD131 / KCTC 12085) (Rhodobacter sphaeroides): aroB (B9KSJ9)
- Chlamydia abortus (strain DSM 27085 / S26/3) (Chlamydophila abortus): aroB (Q5L5F1)
- Chlamydia caviae (strain ATCC VR-813 / DSM 19441 / 03DC25 / GPIC) (Chlamydophila caviae): aroB (Q822F7)
- Chlamydia felis (strain Fe/C-56) (Chlamydophila felis): aroB (Q255H6)
- Chlamydia muridarum (strain MoPn / Nigg): aroB (Q9PK25)
- Chlamydia pneumoniae (Chlamydophila pneumoniae): aroB (Q9Z6M3)
- Chlamydia trachomatis serovar A (strain ATCC VR-571B / DSM 19440 / HAR-13): aroB (Q3KLY7)
- Chlamydia trachomatis serovar D (strain ATCC VR-885 / DSM 19411 / UW-3/Cx): aroB (O84374)
- Chlamydia trachomatis serovar L2 (strain ATCC VR-902B / DSM 19102 / 434/Bu): aroB (B0B7T8)
- Chlamydia trachomatis serovar L2b (strain UCH-1/proctitis): aroB (B0BC03)
- Chlorobaculum parvum (strain DSM 263 / NCIMB 8327) (Chlorobium vibrioforme subsp. thiosulfatophilum): aroB (B3QMM2)
- Chlorobaculum tepidum (strain ATCC 49652 / DSM 12025 / NBRC 103806 / TLS) (Chlorobium tepidum): aroB (Q8KCK9)
- Chlorobium chlorochromatii (strain CaD3): aroB (Q3AR94)
- Chlorobium luteolum (strain DSM 273 / BCRC 81028 / 2530) (Pelodictyon luteolum): aroB (Q3B315)
- Chromobacterium violaceum (strain ATCC 12472 / DSM 30191 / JCM 1249 / CCUG 213 / NBRC 12614 / NCIMB 9131 / NCTC 9757 / MK): aroB (Q7NZU4)
- Citrifermentans bemidjiense (strain ATCC BAA-1014 / DSM 16622 / JCM 12645 / Bem) (Geobacter bemidjiensis): aroB (B5E8I9)
- Citrobacter koseri (strain ATCC BAA-895 / CDC 4225-83 / SGSC4696): aroB (A8AQU3)
- Clavispora lusitaniae (strain ATCC 42720) (Yeast) (Candida lusitaniae): ARO1 (C4Y9D5)
- Clostridium acetobutylicum (strain ATCC 824 / DSM 792 / JCM 1419 / IAM 19013 / LMG 5710 / NBRC 13948 / NRRL B-527 / VKM B-1787 / 2291 / W): aroB (Q97KM3)
- Clostridium beijerinckii (strain ATCC 51743 / NCIMB 8052) (Clostridium acetobutylicum): aroB (A6M255)
- Clostridium botulinum (strain Alaska E43 / Type E3): aroB (B2UYK8)
- Clostridium kluyveri (strain ATCC 8527 / DSM 555 / NBRC 12016 / NCIMB 10680 / K1): aroB (A5N6A8)
- Clostridium perfringens (strain 13 / Type A): aroB (Q8XMJ3)
- Clostridium perfringens (strain ATCC 13124 / DSM 756 / JCM 1290 / NCIMB 6125 / NCTC 8237 / Type A): aroB (Q0TTA0)
- Clostridium perfringens (strain SM101 / Type A): aroB (Q0SV35)
- Clostridium tetani (strain Massachusetts / E88): aroB (Q894C9)
- Coccidioides posadasii (strain C735) (Valley fever fungus): CPC735_008210 (C5PA86)
- Colwellia psychrerythraea (strain 34H / ATCC BAA-681) (Vibrio psychroerythus): aroB (Q489N3)
- Coprinopsis cinerea (strain Okayama-7 / 130 / ATCC MYA-4618 / FGSC 9003) (Inky cap fungus) (Hormographiella aspergillata): CC1G_09809 (A8NMB4)
- Corynebacterium diphtheriae (strain ATCC 700971 / NCTC 13129 / Biotype gravis): aroB (Q6NH04)
- Corynebacterium efficiens (strain DSM 44549 / YS-314 / AJ 12310 / JCM 11189 / NBRC 100395): aroB (Q8FT31)
- Corynebacterium glutamicum (strain ATCC 13032 / DSM 20300 / JCM 1318 / BCRC 11384 / CCUG 27702 / LMG 3730 / NBRC 12168 / NCIMB 10025 / NRRL B-2784 / 534): aroB (Q9X5D2)
- Corynebacterium glutamicum (strain R): aroB (A4QEJ6)
- Corynebacterium jeikeium (strain K411): aroB (Q4JVG2)
- Corynebacterium pseudotuberculosis (strain C231): aroB (P96749)
- Coxiella burnetii (strain CbuG_Q212) (Coxiella burnetii (strain Q212)): aroB (B6J3I1)
- Coxiella burnetii (strain CbuK_Q154) (Coxiella burnetii (strain Q154)): aroB (B6J4A4)
- Coxiella burnetii (strain Dugway 5J108-111): aroB (A9KBB1)
- Coxiella burnetii (strain RSA 331 / Henzerling II): aroB (A9NB81)
- Coxiella burnetii (strain RSA 493 / Nine Mile phase I): aroB (Q83AJ2)
- Crocosphaera subtropica (strain ATCC 51142 / BH68) (Cyanothece sp. (strain ATCC 51142)): aroB (B1WUD4)
- Cronobacter sakazakii (strain ATCC BAA-894) (Enterobacter sakazakii): aroB (A7MKL4)
- Cryptococcus deneoformans (strain B-3501A) (Cryptococcus neoformans var. neoformans serotype D): CNBB3730 (P0CM23)
- Cryptococcus deneoformans (strain JEC21 / ATCC MYA-565) (Cryptococcus neoformans var. neoformans serotype D): CNB01990 (P0CM22)
- Cupriavidus metallidurans (strain ATCC 43123 / DSM 2839 / NBRC 102507 / CH34) (Ralstonia metallidurans): aroB (Q1LI88)
- Cupriavidus necator (strain ATCC 17699 / DSM 428 / KCTC 22496 / NCIMB 10442 / H16 / Stanier 337) (Ralstonia eutropha): aroB (Q0K669)
- Cupriavidus pinatubonensis (strain JMP 134 / LMG 1197) (Cupriavidus necator (strain JMP 134)): aroB (Q46WJ4)
- Cupriavidus taiwanensis (strain DSM 17343 / BCRC 17206 / CCUG 44338 / CIP 107171 / LMG 19424 / R1) (Ralstonia taiwanensis (strain LMG 19424)): aroB (B3R7B8)
- Cutibacterium acnes (strain DSM 16379 / KPA171202) (Propionibacterium acnes): aroB (Q6A8I2)
- Cyanothece sp. (strain PCC 7425 / ATCC 29141): aroB (B8HRK7)
- Dechloromonas aromatica (strain RCB): aroB (Q47JK6)
- Dehalococcoides mccartyi (strain ATCC BAA-2100 / JCM 16839 / KCTC 5957 / BAV1): aroB (A5FRZ7)
- Dehalococcoides mccartyi (strain ATCC BAA-2266 / KCTC 15142 / 195) (Dehalococcoides ethenogenes (strain 195)): aroB (Q3Z988)
- Dehalococcoides mccartyi (strain CBDB1): aroB (Q3ZZN1)
- Deinococcus geothermalis (strain DSM 11300 / CIP 105573 / AG-3a): aroB (Q1IXK7)
- Desulforamulus reducens (strain ATCC BAA-1160 / DSM 100696 / MI-1) (Desulfotomaculum reducens): aroB (A4J3A3)
- Dichelobacter nodosus (strain VCS1703A): aroB (A5EXS0)
- Dictyoglomus thermophilum (strain ATCC 35947 / DSM 3960 / H-6-12): aroB (B5YE18)
- Dictyoglomus turgidum (strain DSM 6724 / Z-1310): aroB (B8E259)
- Ectopseudomonas mendocina (strain ymp) (Pseudomonas mendocina): aroB (A4XPQ2)
- Edwardsiella ictaluri (strain 93-146): aroB (C5BGQ4)
- Endomicrobium trichonymphae: aroB (B1GZJ4)
- Enterobacter sp. (strain 638): aroB (A4WFH7)
- Enterococcus faecalis (strain ATCC 47077 / OG1RF): aroB (F2MTI0)
- Enterococcus faecalis (strain ATCC 700802 / V583): aroB (P0DH71)
- Eremothecium gossypii (strain ATCC 10895 / CBS 109.51 / FGSC 9923 / NRRL Y-1056) (Yeast) (Ashbya gossypii): ARO1 (Q74ZZ1)
- Erwinia tasmaniensis (strain DSM 17950 / CFBP 7177 / CIP 109463 / NCPPB 4357 / Et1/99): aroB (B2VJW7)
- Escherichia coli (strain 55989 / EAEC): aroB (B7L4R5)
- Escherichia coli (strain ATCC 8739 / DSM 1576 / NBRC 3972 / NCIMB 8545 / WDCM 00012 / Crooks): aroB (B1IP76)
- Escherichia coli (strain K12 / DH10B): aroB (B1X736)
- Escherichia coli (strain K12 / MC4100 / BW2952): aroB (C4ZUP4)
- Escherichia coli (strain K12): aroB (P07639)
- Escherichia coli (strain SE11): aroB (B6I2U7)
- Escherichia coli (strain SMS-3-5 / SECEC): aroB (B1LHI4)
- Escherichia coli (strain UTI89 / UPEC): aroB (Q1R5P8)
- Escherichia coli O127:H6 (strain E2348/69 / EPEC): aroB (B7UK94)
- Escherichia coli O139:H28 (strain E24377A / ETEC): aroB (A7ZSR4)
- Escherichia coli O157:H7: aroB (Q8X824)
- Escherichia coli O157:H7 (strain EC4115 / EHEC): aroB (B5YTT8)
- Escherichia coli O17:K52:H18 (strain UMN026 / ExPEC): aroB (B7NDZ3)
- Escherichia coli O1:K1 / APEC: aroB (A1AGR6)
- Escherichia coli O45:K1 (strain S88 / ExPEC): aroB (B7MD00)
- Escherichia coli O6:H1 (strain CFT073 / ATCC 700928 / UPEC): aroB (Q8FCV7)
- Escherichia coli O6:K15:H31 (strain 536 / UPEC): aroB (Q0TC78)
- Escherichia coli O7:K1 (strain IAI39 / ExPEC): aroB (B7NMF2)
- Escherichia coli O8 (strain IAI1): aroB (B7M1U1)
- Escherichia coli O81 (strain ED1a): aroB (B7N1G6)
- Escherichia coli O9:H4 (strain HS): aroB (A8A5J6)
- Escherichia fergusonii (strain ATCC 35469 / DSM 13698 / CCUG 18766 / IAM 14443 / JCM 21226 / LMG 7866 / NBRC 102419 / NCTC 12128 / CDC 0568-73): aroB (B7LS90)
- Exiguobacterium artemiae (strain DSM 17290 / CCUG 55495 / CIP 109462 / JCM 13490 / 255-15) (Exiguobacterium sibiricum): aroB (B1YI19)
- Exiguobacterium sp. (strain ATCC BAA-1283 / AT1b): aroB (C4L6N4)
- Francisella tularensis subsp. holarctica (strain FTNF002-00 / FTA): aroB (A7NBH0)
- Francisella tularensis subsp. holarctica (strain LVS): aroB (Q2A418)
- Francisella tularensis subsp. holarctica (strain OSU18): aroB (Q0BMF4)
- Francisella tularensis subsp. mediasiatica (strain FSC147): aroB (B2SGC9)
- Francisella tularensis subsp. novicida (strain ATCC 15482 / CCUG 33449 / U112): aroB (A0Q706)
- Francisella tularensis subsp. tularensis (strain FSC 198): aroB (Q14H73)
- Francisella tularensis subsp. tularensis (strain SCHU S4 / Schu 4): aroB (Q5NFS1)
- Francisella tularensis subsp. tularensis (strain WY96-3418): aroB (A4IYI9)
- Fusarium vanettenii (strain ATCC MYA-4622 / CBS 123669 / FGSC 9596 / NRRL 45880 / 77-13-4) (Fusarium solani subsp. pisi): NECHADRAFT_47780 (C7YZ74)
- Fusobacterium nucleatum subsp. nucleatum (strain ATCC 25586 / DSM 15643 / BCRC 10681 / CIP 101130 / JCM 8532 / KCTC 2640 / LMG 13131 / VPI 4355): aroB (Q8RF47)
- Geobacillus kaustophilus (strain HTA426): aroB (Q5KXU5)
- Geobacillus sp. (strain WCH70): aroB (C5D3E0)
- Geobacillus thermodenitrificans (strain NG80-2): aroB (A4IQ88)
- Geobacter metallireducens (strain ATCC 53774 / DSM 7210 / GS-15): aroB (Q39X04)
- Geobacter sp. (strain M21): aroB (C6E0S2)
- Geobacter sulfurreducens (strain ATCC 51573 / DSM 12127 / PCA): aroB (Q74BL6)
- Geotalea uraniireducens (strain Rf4) (Geobacter uraniireducens): aroB (A5GF05)
- Gloeobacter violaceus (strain ATCC 29082 / PCC 7421): aroB (Q7NHM2)
- Gloeothece citriformis (strain PCC 7424) (Cyanothece sp. (strain PCC 7424)): aroB (B7KJH2)
- Haemophilus ducreyi (strain 35000HP / ATCC 700724): aroB (Q7VNR5)
- Haemophilus influenzae (strain 86-028NP): aroB (Q4QNY2)
- Haemophilus influenzae (strain ATCC 51907 / DSM 11121 / KW20 / Rd): aroB (P43879)
- Haemophilus influenzae (strain PittEE): aroB (A5UAU8)
- Haemophilus influenzae (strain PittGG): aroB (A5UG10)
- Halalkalibacterium halodurans (strain ATCC BAA-125 / DSM 18197 / FERM 7344 / JCM 9153 / C-125) (Bacillus halodurans): aroB (Q9KCB6)
- Halorhodospira halophila (strain DSM 244 / SL1) (Ectothiorhodospira halophila (strain DSM 244 / SL1)): aroB (A1WZA9)
- Hamiltonella defensa subsp. Acyrthosiphon pisum (strain 5AT): aroB (C4K6Q9)
- Helicobacter hepaticus (strain ATCC 51449 / 3B1): aroB (Q7VHT1)
- Helicobacter pylori (strain ATCC 700392 / 26695) (Campylobacter pylori): aroB (P56081)
- Helicobacter pylori (strain DSM 105292 / G27): aroB (B5ZA49)
- Helicobacter pylori (strain HPAG1): aroB (Q1CUM0)
- Helicobacter pylori (strain J99 / ATCC 700824) (Campylobacter pylori J99): aroB (Q9ZMF2)
- Helicobacter pylori (strain P12): aroB (B6JKL2)
- Helicobacter pylori (strain Shi470): aroB (B2USB4)
- Histophilus somni (strain 129Pt) (Haemophilus somnus): aroB (Q0I432)
- Histophilus somni (strain 2336) (Haemophilus somnus): aroB (B0UTE6)
- Histoplasma mississippiense (Darling's disease fungus): HCAG_06699 (A6R8Q8)
- Hydrogenovibrio crunogenus (strain DSM 25203 / XCL-2) (Thiomicrospira crunogena): aroB (Q31DP9)
- Hyphomonas neptunium (strain ATCC 15444): aroB (Q0C627)
- Idiomarina loihiensis (strain ATCC BAA-735 / DSM 15497 / L2-TR): aroB (Q5QV59)
- Jannaschia sp. (strain CCS1): aroB (Q28PF8)
- Klebsiella pneumoniae subsp. pneumoniae (strain ATCC 700721 / MGH 78578): aroB (A6TF13)
- Klebsiella variicola (strain 342) (Klebsiella pneumoniae): aroB (B5XTU7)
- Kluyveromyces lactis (strain ATCC 8585 / CBS 2359 / DSM 70799 / NBRC 1267 / NRRL Y-1140 / WM37) (Yeast) (Candida sphaerica): ARO1 (Q6CJC4)
- Komagataella phaffii (strain GS115 / ATCC 20864) (Yeast) (Pichia pastoris): ARO1 (C4R4R8)
- Koribacter versatilis (strain Ellin345): aroB (Q1IPF0)
- Laccaria bicolor (strain S238N-H82 / ATCC MYA-4686) (Bicoloured deceiver) (Laccaria laccata var. bicolor): LACBIDRAFT_233717 (B0D6H2)
- Lachancea thermotolerans (strain ATCC 56472 / CBS 6340 / NRRL Y-8284) (Yeast) (Kluyveromyces thermotolerans): ARO1 (C5DN02)
- Lactiplantibacillus plantarum (strain ATCC BAA-793 / NCIMB 8826 / WCFS1) (Lactobacillus plantarum): aroB (Q88XU0)
- Lactococcus lactis subsp. cremoris (strain MG1363): aroB (A2RMH5)
- Lactococcus lactis subsp. cremoris (strain SK11): aroB (Q02XB8)
- Lactococcus lactis subsp. lactis (strain IL1403) (Streptococcus lactis): aroB (Q9CES8)
- Laribacter hongkongensis (strain HLHK9): aroB (C1D4Z4)
- Latilactobacillus sakei subsp. sakei (strain 23K) (Lactobacillus sakei subsp. sakei): aroB (Q38X86)
- Legionella pneumophila (strain Corby): aroB (A5IFX9)
- Legionella pneumophila (strain Lens): aroB (Q5WXX5)
- Legionella pneumophila (strain Paris): aroB (Q5X6H0)
- Legionella pneumophila subsp. pneumophila (strain Philadelphia 1 / ATCC 33152 / DSM 7513): aroB (Q5ZX00)
- Leifsonia xyli subsp. xyli (strain CTCB07): aroB (Q6AF95)
- Leptospira interrogans serogroup Icterohaemorrhagiae serovar Lai (strain 56601): aroB (Q8EXX1)
- Leptospira interrogans serogroup Icterohaemorrhagiae serovar copenhageni (strain Fiocruz L1-130): aroB (Q75FW3)
- Leuconostoc citreum (strain KM20): aroB (B1MYC9)
- Leuconostoc mesenteroides subsp. mesenteroides (strain ATCC 8293 / DSM 20343 / BCRC 11652 / CCM 1803 / JCM 6124 / NCDO 523 / NBRC 100496 / NCIMB 8023 / NCTC 12954 / NRRL B-1118 / 37Y): aroB (Q03X08)
- Listeria innocua serovar 6a (strain ATCC BAA-680 / CLIP 11262): aroB (Q92A81)

This is EC 4.2.3.4, 3-dehydroquinate synthase.
Other names: 3-dehydroquinate synthetase; 5-dehydroquinate synthase; 5-dehydroquinic acid synthetase; dehydroquinate synthase
Class: Lyases (EC 4.-.-.-) > Carbon-oxygen lyases (EC 4.2.-.-) > Acting on phosphates (EC 4.2.3.-)
Comments:
- The hydrogen atoms on C-7 of the substrate are retained on C-2 of the products.
- Formerly EC 4.6.1.3. (part 1 of 2)
